Text mining of the figure suggests these Homo sapiens genes: PORCN, DKK1, LRP5

Caption: Timeline of clinical trials of drugs targeting Wnt/β-catenin signaling pathway. This figure illustrates Part 5: Clinical applications of drugs targeting the Wnt/β-catenin signaling pathway, emphasizing the advancement of clinical trials for these pharmacological agents. Dates in black text denote the initiation of the trials, whereas dates in red text signify the publication of the initial clinical trial results. Notably, a portion of these trials has yet to release their findings
Paper: Wnt/β-catenin mediated signaling pathways in cancer: recent advances, and applications in cancer therapy. Xiuzhu Wu, et al. Mol Cancer. 2025;24(NA). PMC12150590, F5
Pathway figure: Timeline of clinical trials of drugs targeting Wnt/Beta-catenin signaling pathway
